Alveolar macrophages
Organism: Homo sapiens
Source: PanglaoDB, cell type

Members (31):
CCL3, CD36, CLEC7A, CSF2RB, CXCL2, G0S2, GAL, GDA, GNGT2, GPNMB, IL1B, ITGAX, KLHDC4, MARCO, MCEMP1, MPP1, MRC1, NR1D1, NR2F6, O35744, OLR1, P17897, P54615, PLET1, Q64444, Q8BTE6, Q920G3, S100A4, TLR2, TNFAIP2, TRIM25